MNXR180561: JM_Cre_628

Reaction: glycine (MNXM29) [side 1] + ATP (MNXM3) [side 2] = glycine (MNXM29) [side 2] + ADP (MNXM40333) [side 2]
Not balanced or not checked. Transport between compartments.

The same reaction in each source database:
- ModelSEED rxn34109 (JM_Cre_628): ATP [inside] + Glycine [outside] = ADP [inside] + Glycine [inside]
